TSSK1B (testis-specific serine kinase 1B)
Signalling relations curated in SPIKE. Organism: Homo sapiens.

- Interacts with: CHEK2 (IP) [PMID 16189514]